ATF6 (Homo sapiens): relations recorded in PhosphoSitePlus

ATF6 has its phosphorylation controlled by MAPK14 [PMID 9685422, 24719451, 25135476, 27251275, 37239128].